SynGO synapse annotation of Arhgap39
Organism: Rattus norvegicus
Type: Gene Ontology causal activity model
Rationale: Fig.3A: "CNK2 is Required for Dendritic Spine Morphogenesis" - "As previously reported [25], CNK2 was detected in the dendritic spines of primary hippocampal rat neurons cultured for 18 days in vitro (18 DIV), and it colocalized with the excitatory synaptic marker PSD95 (Figure 3A). Endogenous Vilse also colocalized with PSD95 (Figure 3A) and could be co-immunoprecipitated with CNK2 from lysates of 18 DIV neurons (Figure 3A), confirming the endogenous interaction of these proteins in hippocampal neurons.". Experimental description: - "Transfected E18 rat hippocampal neurons and ..."
Gene products: Arhgap39

Annotated activities:
1. activity of Arhgap39 [cell-based assay, confocal microscopy, immunodetection assay: PMID 24656827]
   occurs in: postsynapse (part of glutamatergic synapse (part of hippocampal formation)) [PMID 24656827]